A model illustrates how GAF, Hsf and Ttk69 form a repression complex on the tor-RE to initiate tll repression and how the Tor pathway regulates transcriptional switches
The Torso signaling pathway modulates a dual transcriptional switch to regulate tailless expression. Yu-Chien Chen, et al. Nucleic Acids Res. 2009 Mar;37(4):1061-1072. PMC2651784, F7

A model illustrates how GAF, Hsf and Ttk69 form a repression complex on the tor-RE to initiate tll repression and how the Tor pathway regulates transcriptional switches. Letters A, H, G, R and T inside the cartoons represent activators, Hsf, GAF, co-repressors and Ttk69. Proteins phosphorylated by Mapk are indicated by asterisks.
